Pyridoxal 5'-phosphate salvage in Vibrio cholerae serotype O1 (strain M66-2)

Class: Cofactor metabolism

Sub-pathway: pyridoxal 5'-phosphate from pyridoxamine 5'-phosphate
Step 1 of 1: Pyridoxine/pyridoxamine 5'-phosphate oxidase, gene pdxH (VCM66_A1037), UniProt C3LWZ1, EC 1.4.3.5
  pyridoxamine 5'-phosphate + O2 + H2O = pyridoxal 5'-phosphate + H2O2 + NH4(+) [RHEA:15817]
  pyridoxine 5'-phosphate + O2 = pyridoxal 5'-phosphate + H2O2 [RHEA:15149]
  Cofactors: FMN
  Function: Catalyzes the oxidation of either pyridoxine 5'-phosphate (PNP) or pyridoxamine 5'-phosphate (PMP) into pyridoxal 5'-phosphate (PLP).
  Evidence for the pathway: by sequence model

Sub-pathway: pyridoxal 5'-phosphate from pyridoxine 5'-phosphate
Step 1 of 1: Pyridoxine/pyridoxamine 5'-phosphate oxidase, gene pdxH (VCM66_A1037), UniProt C3LWZ1, EC 1.4.3.5
  pyridoxamine 5'-phosphate + O2 + H2O = pyridoxal 5'-phosphate + H2O2 + NH4(+) [RHEA:15817]
  pyridoxine 5'-phosphate + O2 = pyridoxal 5'-phosphate + H2O2 [RHEA:15149]
  Cofactors: FMN
  Function: Catalyzes the oxidation of either pyridoxine 5'-phosphate (PNP) or pyridoxamine 5'-phosphate (PMP) into pyridoxal 5'-phosphate (PLP).
  Evidence for the pathway: by sequence model
